MiR-275/305 cluster role in modulating dietary yeast-dependent metabolic homeostasis
miR-275/305 cluster is essential for maintaining energy metabolic homeostasis by the insulin signaling pathway in Bactrocera dorsalis. Junfei Xie, et al. PLoS Genet. 2022 Oct;18(10):e1010418. PMC9534453, F9

Our proposed model summarizes the mechanism by which miR-275/305 targets SLC2A1/GLIS2 to regulate energy metabolic homeostasis. In the presence of dietary yeast, the activation of the insulin signaling pathway is followed by the activation of the miR-275/305 cluster expression, which in turn inhibits SLC2A1/GLIS2 transcription via binding their 3’UTR region. Meanwhile, TOR can directly act on target genes without affecting miRNAs. This cascade regulation finally ensures normal metabolic physiology. Dietary yeast may contribute to the activation of the miR-275/305 cluster through an unknown pathway (indicated by dashed lines and question marks). Under yeast deprivation conditions, either the activity of insulin or the TOR signaling pathway was low, and the expression of SLC2A1/GLIS2 was derepressed, thus ensuring the basal metabolism needed. Arrows and T-shaped symbols represent activation and inhibition, respectively. Dashed arrows denote the unknown pathway, the components that are less active or inactive are shown in grey, while red crosses indicate shut-down pathways.

Text mining of the figure suggests these Homo sapiens genes: RORC, SLC2A1, GLIS2
